DGKQ (Diacylglycerol kinase theta, P52824), Homo sapiens

Lipid metabolism enzyme curated in SwissLipids (SLP:000000740). Curated reactions: 4.

1. 1,2-di-(9Z-octadecenoyl)-sn-glycerol + ATP => 1,2-di-(9Z-octadecenoyl)-sn-glycero-3-phosphate + ADP + H+ (RHEA:40328)
2. ATP + 1-O-hexadecyl-sn-glycerol => 1-O-hexadecyl-sn-glycero-3-phosphate + H+ + ADP (RHEA:41673)
3. ATP + 1-O-hexadecyl-2-acetyl-sn-glycerol => 1-O-hexadecyl-2-acetyl-sn-glycero-3-phosphate + ADP + H+ (RHEA:41677)
4. ATP + 1-octadecanoyl-2-(5Z,8Z,11Z,14Z-eicosatetraenoyl)-sn-glycerol => H+ + ADP + 1-octadecanoyl-2-(5Z,8Z,11Z,14Z-eicosatetraenoyl)-sn-glycero-3-phosphate (RHEA:40324)